Fatty acid metabolism in Corynebacterium striatum
Subsystem of iCstr1054FB23 (BioModels MODEL2304270001), a genome-scale metabolic model of Corynebacterium striatum. It holds 26 reactions and 16 genes.

reaction | equation | compartment | EC | gene rule | PMID
Acetyl-CoA C-acetyltransferase | 2 Acetyl-CoA <-> Acetoacetyl-CoA + CoA | default | 2.3.1.9 | I6I11_08690 or I6I11_12565 or I6I11_00340 | -
3-hydroxyacyl-CoA dehydrogenase (acetoacetyl-CoA) | Acetoacetyl-CoA + H+ + NADH <-> (S)-3-Hydroxybutanoyl-CoA + NAD+ | default | 1.1.1.35 | I6I11_08700 or I6I11_00375 | -
3-hydroxyacyl-CoA dehydratase (3-hydroxybutanoyl-CoA) | (S)-3-Hydroxybutanoyl-CoA <-> Crotonoyl-CoA + H2O | default | 4.2.1.150, 4.2.1.17, 4.2.1.55 | I6I11_08685 or I6I11_08695 or I6I11_00350 | -
3-hydroxyacyl-CoA dehydrogenase (acetoacetyl-CoA) | (S)-3-Hydroxybutanoyl-CoA + NAD+ -> Acetoacetyl-CoA + H+ + NADH | default | 1.1.1.35 | I6I11_08700 or I6I11_00375 | -
Acetyl-CoA carboxylase | Acetyl-CoA + ATP + Bicarbonate -> ADP + H+ + Malonyl CoA + Phosphate | default | 6.4.1.2 | I6I11_12325 or I6I11_12590 | -
Malonyl-CoA-ACP transacylase | Acyl carrier protein + Malonyl CoA + H+ <-> CoA + Malonyl-[acyl-carrier protein] | default | 2.3.1.-, 2.3.1.0, 2.3.1.39, 2.3.1.85, 2.3.1.86 | I6I11_05125 or I6I11_06700 | -
3-hydroxyacyl-CoA dehydratase (3-hydroxyhexanoyl-CoA) | (S)-3-Hydroxyhexanoyl-CoA <-> H2O + Trans-Hex-2-enoyl-CoA | default | 4.2.1.17, 4.2.1.74 | I6I11_08685 or I6I11_08695 or I6I11_00350 | -
3-hydroxyacyl-CoA dehydratase (3-hydroxyoctanoyl-CoA) | (S)-3-Hydroxyoctanoyl-CoA <-> H2O + Trans-Oct-2-enoyl-CoA | default | 4.2.1.17, 4.2.1.74 | I6I11_08685 or I6I11_08695 or I6I11_00350 | -
3-hydroxyacyl-CoA dehydratase (3-hydroxydecanoyl-CoA) | (S)-3-Hydroxydecanoyl-CoA <-> Trans-Dec-2-enoyl-CoA + H2O | default | 4.2.1.17, 4.2.1.74 | I6I11_08685 or I6I11_08695 or I6I11_00350 | -
3-hydroxyacyl-CoA dehydratase (3-hydroxydodecanoyl-CoA) | (S)-3-Hydroxydodecanoyl-CoA <-> Trans-Dodec-2-enoyl-CoA + H2O | default | 4.2.1.17, 4.2.1.74 | I6I11_08685 or I6I11_08695 or I6I11_00350 | -
3-hydroxyacyl-CoA dehydratase (3-hydroxytetradecanoyl-CoA) | (S)-3-Hydroxytetradecanoyl-CoA <-> H2O + Trans-Tetradec-2-enoyl-CoA | default | 4.2.1.17, 4.2.1.74 | I6I11_08685 or I6I11_08695 or I6I11_00350 | -
3-hydroxyacyl-CoA dehydratase (3-hydroxyhexadecanoyl-CoA) | (S)-3-Hydroxyhexadecanoyl-CoA <-> H2O + Trans-Hexadec-2-enoyl-CoA | default | 4.2.1.17, 4.2.1.74 | I6I11_08685 or I6I11_08695 or I6I11_00350 | -
Fatty-acid-CoA thioesterase (hexadecanoate) | H2O + Palmitoyl-CoA (n-C16:0CoA) -> CoA + H+ + Hexadecanoate (n-C16:0) | default | 3.1.2.2, 3.1.2.22 | I6I11_03225 or I6I11_06695 | -
Fatty acid  CoA ligase  hexadecanoate | ATP + CoA + Hexadecanoate (n-C16:0) -> AMP + Palmitoyl-CoA (n-C16:0CoA) + Diphosphate | default | 6.2.1.3 | I6I11_10835 | -
3-hydroxyacyl-CoA dehydrogenase (3-oxohexanoyl-CoA) | 3-Oxohexanoyl-CoA + H+ + NADH <-> (S)-3-Hydroxyhexanoyl-CoA + NAD+ | default | 1.1.1.211, 1.1.1.35 | I6I11_08700 or I6I11_12560 | -
3-hydroxyacyl-CoA dehydrogenase (3-oxohexanoyl-CoA) | (S)-3-Hydroxyhexanoyl-CoA + NAD+ -> 3-Oxohexanoyl-CoA + H+ + NADH | default | 1.1.1.211, 1.1.1.35 | I6I11_00375 | -
3-hydroxyacyl-CoA dehydrogenase (3-oxooctanoyl-CoA) | 3-Oxooctanoyl-CoA + H+ + NADH <-> (S)-3-Hydroxyoctanoyl-CoA + NAD+ | default | 1.1.1.211, 1.1.1.35 | I6I11_08700 or I6I11_12560 | -
3-hydroxyacyl-CoA dehydrogenase (3-oxooctanoyl-CoA) | (S)-3-Hydroxyoctanoyl-CoA + NAD+ -> 3-Oxooctanoyl-CoA + H+ + NADH | default | 1.1.1.211, 1.1.1.35 | I6I11_00375 | -
3-hydroxyacyl-CoA dehydrogenase (3-oxodecanoyl-CoA) | 3-Oxodecanoyl-CoA + H+ + NADH <-> (S)-3-Hydroxydecanoyl-CoA + NAD+ | default | 1.1.1.211, 1.1.1.35 | I6I11_08700 or I6I11_12560 | -
3-hydroxyacyl-CoA dehydrogenase (3-oxodecanoyl-CoA) | (S)-3-Hydroxydecanoyl-CoA + NAD+ -> 3-Oxodecanoyl-CoA + H+ + NADH | default | 1.1.1.211, 1.1.1.35 | I6I11_00375 | -
3-hydroxyacyl-CoA dehydrogenase (3-oxododecanoyl-CoA) | 3-Oxododecanoyl-CoA + H+ + NADH <-> (S)-3-Hydroxydodecanoyl-CoA + NAD+ | default | 1.1.1.211, 1.1.1.35 | I6I11_08700 or I6I11_12560 | -
3-hydroxyacyl-CoA dehydrogenase (3-oxododecanoyl-CoA) | (S)-3-Hydroxydodecanoyl-CoA + NAD+ -> 3-Oxododecanoyl-CoA + H+ + NADH | default | 1.1.1.211, 1.1.1.35 | I6I11_00375 | -
3-hydroxyacyl-CoA dehydrogenase (3-oxotetradecanoyl-CoA) | 3-Oxotetradecanoyl-CoA + H+ + NADH <-> (S)-3-Hydroxytetradecanoyl-CoA + NAD+ | default | 1.1.1.211, 1.1.1.35 | I6I11_08700 or I6I11_12560 | -
3-hydroxyacyl-CoA dehydrogenase (3-oxotetradecanoyl-CoA) | (S)-3-Hydroxytetradecanoyl-CoA + NAD+ -> 3-Oxotetradecanoyl-CoA + H+ + NADH | default | 1.1.1.211, 1.1.1.35 | I6I11_00375 | -
3-hydroxyacyl-CoA dehydrogenase (3-oxohexadecanoyl-CoA) | 3-Oxohexadecanoyl-CoA + H+ + NADH <-> (S)-3-Hydroxyhexadecanoyl-CoA + NAD+ | default | 1.1.1.211, 1.1.1.35 | I6I11_08700 or I6I11_12560 | -
3-hydroxyacyl-CoA dehydrogenase (3-oxohexadecanoyl-CoA) | (S)-3-Hydroxyhexadecanoyl-CoA + NAD+ -> 3-Oxohexadecanoyl-CoA + H+ + NADH | default | 1.1.1.211, 1.1.1.35 | I6I11_00375 | -

Genes: I6I11_08690, I6I11_12565, I6I11_00340, I6I11_12325, I6I11_12590, I6I11_08685, I6I11_08695, I6I11_00350, I6I11_03225, I6I11_06695, I6I11_10835, I6I11_08700, I6I11_00375, I6I11_12560, I6I11_05125, I6I11_06700